Regulon: HexR regulon
Species: Vibrio parahaemolyticus RIMD 2210633
Database: RegPrecise 3
Biological process: Central carbohydrate metabolism
Effector: 2-keto-3-deoxy-6-phosphogluconate
Regulator family: RpiR
Regulator locus tag: VP1236
Regulog: HexR - Vibrionales
Regulator type: Transcription factor
Regulation mode: repressor (activator)
Size: 22 genes in 16 operons
Method: comparative genomics reconstruction; positions are relative to the first gene's start codon

Regulated operons:
- gpmM. Site: TGTAGTAAAATTACG at -91 (score 5.2). Genes: gpmM (VP2829): 2,3-bisphosphoglycerate-independent phosphoglycerate mutase (EC 5.4.2.1).
- ppc. Sites: TGTAATTAATTTTCA at -174 (score 4.9); TGTAGTTTTTTTACG at -28 (score 4.8). Genes: ppc (VP2761): Phosphoenolpyruvate carboxylase (EC 4.1.1.31).
- pepD. Sites: AGAAATTTAATTACA at -329 (score 4.6); TGTAATTAAATTACA at -255 (score 5.7). Genes: pepD (VP0671): Aminoacyl-histidine dipeptidase (Peptidase D) (EC 3.4.13.3).
- aceB-aceA. Site: TGTAATTAAATTACG at -305 (score 5.5). Genes: aceB (VP0583): Malate synthase (EC 2.3.3.9); aceA (VP0584): Isocitrate lyase (EC 4.1.3.1).
- nirB-nirD. Site: TGTAATTGATTTACA at -84 (score 4.9). Genes: nirB (VPA0987): Nitrite reductase [NAD(P)H] large subunit (EC 1.7.1.4); nirD (VPA0986): Nitrite reductase [NAD(P)H] small subunit (EC 1.7.1.4).
- ygaW. Site: GGTTATTAATTTACA at -150 (score 4.3). Genes: ygaW (VP1070): Putative inner membrane protein.
- gltB-gltD. Site: TGTAACTAAATTACA at -308 (score 5.2). Genes: gltB (VP0484): Glutamate synthase [NADPH] large chain (EC 1.4.1.13); gltD (VP0483): Glutamate synthase [NADPH] small chain (EC 1.4.1.13).
- gapA. Site: TGTAATTTTACTACC at -55 (score 5.1). Genes: gapA (VP2157): NAD-dependent glyceraldehyde-3-phosphate dehydrogenase (EC 1.2.1.12).
- mtlA-mtlD-mtlR. Site: TGTTATTAAGTTACA at -211 (score 4.5). Genes: mtlA (VP0370): PTS system, mannitol-specific IIC component (EC 2.7.1.69) / PTS system, mannitol-specific IIB component (EC 2.7.1.69) / PTS system, mannitol-specific IIA component (EC 2.7.1.69); mtlD (VP0369): Mannitol-1-phosphate 5-dehydrogenase (EC 1.1.1.17); mtlR (VP0368): Mannitol operon repressor.
- pntA-pntB. Site: AGTATTTAAATTACA at -227 (score 4.6). Genes: pntA (VPA0922): NAD(P) transhydrogenase alpha subunit (EC 1.6.1.2); pntB (VPA0921): NAD(P) transhydrogenase subunit beta (EC 1.6.1.2).
- pgi. Site: TGAAAAAAAATTACA at -138 (score 4.7). Genes: pgi (VP2731): Glucose-6-phosphate isomerase (EC 5.3.1.9).
- pflA. Site: TGTAATAAAATAACA at -45 (score 4.9). Genes: pflA (VP0992): Pyruvate formate-lyase activating enzyme (EC 1.97.1.4).
- glgX. Site: AGTAATTAAATTACA at -114 (score 5.1). Genes: glgX (VPA1645): Glycogen debranching enzyme (EC 3.2.1.-).
- tpiA. Site: CGTAGATTTTTTACA at -55 (score 4.4). Genes: tpiA (VP0239): Triosephosphate isomerase (EC 5.3.1.1).
- ptsG. Sites: TGTAATTTTGTTACT at -322 (score 4.5); TGTATTTTATTTACG at -291 (score 4.6). Genes: ptsG (VP2046): PTS system, glucose-specific IIB component (EC 2.7.1.69) / PTS system, glucose-specific IIC component (EC 2.7.1.69).
- grcA. Site: TGTAGTAAATTTACA at -249 (score 5). Genes: grcA (VP0497): Autonomous glycyl radical cofactor.
